Organism: Bacillus subtilis 168
Source: DBTBS 4.1
Positions: relative to the transcription start

Activated targets (18):
Operon cgeAB
  - cgeA, spore outermost layer component: SigK promoter, site AATAGATGAAAAATAGATCAGGTACGGCGTTC at -72:-41, Roels S, et al. (1995): HB; SigK promoter, site CATTTTCCTTAAATAGATGAAAAATAGATCAG at -83:-52, Roels S, et al. (1995): HB; SigK promoter, site CTCCATTAAAAAATCAGCATTTTCCTTAAATA at -100:-69, Roels S, et al. (1995): HB; SigK promoter, site TCGATTTATGGTATAGGCTATGTCCACTCCAT at -126:-95, Roels S, et al. (1995): HB; SigK promoter, site CTGTTTCACAATATGTGCGACTTCGATTTATG at -148:-117, Roels S, et al. (1995): HB
Operon cgeCDE
  - cgeC, protein involved in maturation of the outermost layer of the spore: SigK promoter, site CTGTTATTTGGTATGAGTCGAACGCCGTACCT at -126:-95, Roels S, et al. (1995): HB
  - cgeD, putative glycosyltransferase involved in maturation of the outermost layer of the spore
  - cgeE, protein involved in maturation of the outermost layer of the spore
- cotB, spore coat protein (outer): SigK promoter, site GAAAATGGGTATTCGCGGAA at -81:-62, Zheng L, et al. (1992): GS FT RO; SigK promoter, site AAAGCGACAATTAGGCTATTG at -71:-41, Zheng L, et al. (1992): GS FT RO
- cotC, spore coat protein (outer): SigK promoter, site CGTTTGGGCCGATGAA at -141:-126, Zheng L, et al. (1992): GS FT RO; SigK promoter, site ATCATTTGGACAGCCCTTTTTT at -77:-56, Zheng L, et al. (1992): GS FT RO
- cotG, spore morphogenetic protein: SigK promoter, site TCCTTACAAATTTTAGGCTTTTATTTTTATAA at -85:-54, Sacco M, et al. (1995): DB
Operon cotVWX
  - cotV, spore coat protein (insoluble fraction): SigK promoter, site AAATTGGTTATTTTTATTATTC at -53:-32, Zhang J, et al. (1994): FT RO
  - cotX, spore coat protein (insoluble fraction): SigK promoter, site TAAAAAATAGGGTTCTTCATC at -70:-50, Zhang J, et al. (1994): FT RO; SigK promoter, site CAGGATATATGACTCAGTC at -50:-32, Zhang J, et al. (1994): FT RO
Operon cotYZ
  - cotY, outer spore coat protein (crust layer, insoluble fraction): SigK promoter, site TGAATATATAGACGTTCACCCACA at -57:-34, Zhang J, et al. (1994): FT RO; SigK promoter, site TAGACGTTCACCCACAC at -49:-33, Zhang J, et al. (1994): FT RO
  - cotZ, spore coat protein (insoluble fraction, crust layer)
- cwlH, N-acetylmuramoyl-L-alanine amidase: SigK promoter, site CCCAACTTAGGTGATGTCAGG at -160:-140, Nugroho FA, et al. (1999): RG PE HM
Operon rnc-smc-ftsY
  - ftsY, signal recognition particle (docking protein): SigK promoter, site AAGAAGTCAAACTTGGACGAATGGAAGTCGAG at -83:-62, Kakeshita H, et al. (2000): PE NB; SigK promoter, site GAAAGAAATGAAACGCCTGTATAAACAAAAAA at -143:-111, Kakeshita H, et al. (2000): PE NB
Operon sspG-yurS
  - sspG, small acid-soluble spore protein: SigK promoter, site TTACCAAATCAAATGCTTTCCTTCGACCTTTT at -99:-68, Bagyan I, et al. (1998): DB RG; SigK promoter, site TAATGTGGAAAAACCGCGAAGTTCGTCCAATCT at -63:-31, Bagyan I, et al. (1998): DB RG
  - yurS, hypothetical protein
Operon yjcB-yjcZ-spoVIF
  - yjcZ, putative type I toxin: SigK promoter, site TATGATCAATCGTAAATCCGCAAACGCCCTATGCGAATATCCAAGC at -74:-29, Kuwana R, et al. (2003): NB DB HM
  - yjcC
- yxeE: SigK promoter, site TCCTTTTTTGGGCGAATGCCGTGCCACTGTGCCAATGACTACATAAGTTATAAGGAATTCACCCACAAGGAGAC at -53:+21, Kuwana R, et al. (2008): DB NB

Repressed targets (7):
- cotA, outer spore coat copper-dependent promiscuous laccase: SigK promoter, Zheng L, et al. (1992): DB RO
- cotH, spore coat protein kinase: SigK promoter, site AATAAAAGCCTAAAATTT at +66:+83, Baccigalupi L, et al. (2004): RG FT, binding site mutation
- cotM, spore coat protein (outer): SigK promoter, site TTATGCGTTCACCCATTTATAATC at -42:-19, Henriques AO, et al. (1997): DB RG
- yozR: SigK promoter, Ferguson CC, et al. (2007): DB RG FP; ydgBA-cotP ydgB SigK Negative 602754..602777 None CAAGGAACAATTGGGTGCAGCGGC Henriques AO, et al. (1997): DB RG
Operon gerPABCDEF
  - gerPA, spore germination protein: SigK promoter, Behravan J, et al. (2000): DB RG; Eichenberger P, et al. (2004): DB AR
Operon spoIVCB-spoIIIC
  - spoIVCB: SigE/SigK promoter, site ATACATTTACATATAGGCTTTTGCCTACATA at -9:+22, Zheng L, et al. (1992): RO; Ichikawa H, et al. (1999): FT RG; SigE/SigK promoter, site ACATATAGGCTTTTGCCTACATACTTTTGTGG at -1:+31, Zheng L, et al. (1992): RO; Ichikawa H, et al. (1999): FT RG
- yoaN: SigK promoter, Costa T, et al. (2004): NB SDS-PAGE RG, GFP localization

Targets with both effects (1):
- cotD, spore coat protein (inner): SigK promoter, site CACACTTTTAAAATAGGTCTTTGCATCAGAAC at -63:-32, Ichikawa H, et al. (1999): FT; SigK promoter, site GCATCAGAACATGTACCCCTTATTTTTCATAA at -41:-10, Ichikawa H, et al. (1999): FT

Regulon: GerE regulon
Positive(?) regulator which affects transcription of many genes in the mother cell during the late stages of sporulation
Regulator gene: transcriptional regulator required for the expression of late spore coat genes
Factor type: LuxR/UhpA
Consensus sequence: RWWTRGGY--YY
